Curated chemical-gene interactions, Comparative Toxicogenomics Database
Organism: Danio rerio

Interactions in context:
- the compound inhibits the reaction [Scopolamine results in increased activity of ACHE protein] (PMID 39378928)
- the compound inhibits the reaction [Scopolamine results in decreased expression of BDNF mRNA] (PMID 39378928)
- the compound inhibits the reaction [Scopolamine results in decreased expression of CREB1A mRNA] (PMID 39378928)
- the compound inhibits the reaction [Scopolamine results in decreased expression of CREB1A protein] (PMID 39378928)
- the compound inhibits the reaction [Scopolamine results in decreased expression of EGR1 mRNA] (PMID 39378928)
- the compound inhibits the reaction [Scopolamine results in decreased expression of NFE2L2A mRNA] (PMID 39378928)
- the compound inhibits the reaction [Scopolamine results in decreased expression of NPY mRNA] (PMID 39378928)

Effects on cell and tissue processes:
- the compound inhibits the reaction [Scopolamine results in decreased behavior] (PMID 39378928)
- the compound inhibits the reaction [Scopolamine results in increased cellular response to oxidative stress], in Brain (PMID 39378928)
- the compound inhibits the reaction [Scopolamine results in decreased memory] (PMID 39378928)
- the compound inhibits the reaction [Scopolamine results in decreased swimming behavior] (PMID 39378928)

Compound: agathisflavone (MeSH C079168)
